Reaction: S-adenosyl-L-methionine:4-aminoanhydrochlortetracycline N-methyltransferase
KEGG reaction R09200

Equation
4-Aminoanhydrochlortetracycline + 2 S-Adenosyl-L-methionine <=> Anhydrochlortetracycline + 2 S-Adenosyl-L-homocysteine

Substrate-product pairs
S-Adenosyl-L-methionine / S-Adenosyl-L-homocysteine (RC00003)
Anhydrochlortetracycline / 4-Aminoanhydrochlortetracycline (RC01515)

Enzymes
(EC 2.1.1.-)

Orthologs
4-amino-anhydrotetracycline N4-methyltransferase (oxyT, ctcO, K14255)

Comment
Cts6
